dimemorfan
Mus musculus, Comparative Toxicogenomics Database, MeSH C012621

Interactions in context:
- dimemorfan inhibits the reaction [Lipopolysaccharides results in increased expression of CCL2 protein] (PMID 18500357)
- dimemorfan inhibits the reaction [3-Pyridinecarboxylic acid, 1,4-dihydro-2,6-dimethyl-5-nitro-4-(2-(trifluoromethyl)phenyl)-, Methyl ester results in increased expression of FOS] (PMID 15084442)
- dimemorfan inhibits the reaction [3-Pyridinecarboxylic acid, 1,4-dihydro-2,6-dimethyl-5-nitro-4-(2-(trifluoromethyl)phenyl)-, Methyl ester results in increased expression of JUN] (PMID 15084442)
- dimemorfan inhibits the reaction [Lipopolysaccharides results in increased degradation of NFKBIA protein] (PMID 18500357)
- dimemorfan inhibits the reaction [Lipopolysaccharides results in increased expression of NOS2 protein] (PMID 18500357)
- dimemorfan inhibits the reaction [Lipopolysaccharides results in increased phosphorylation of and affects the localization of and results in increased activity of RELA protein] (PMID 18500357)
- dimemorfan inhibits the reaction [Lipopolysaccharides results in increased expression of TNF protein] (PMID 18500357)

Effects on cell and tissue processes:
- dimemorfan inhibits the reaction [Lipopolysaccharides results in increased cellular response to lipopolysaccharide], in Microglia, Cell Line (PMID 18500357)
- dimemorfan inhibits the reaction [Lipopolysaccharides results in increased cytokine production involved in inflammatory response], in Plasma (PMID 18500357)
- dimemorfan inhibits the reaction [Lipopolysaccharides results in increased nitric oxide biosynthetic process], in Microglia, Cell Line (PMID 18500357)
- dimemorfan inhibits the reaction [Lipopolysaccharides results in increased positive regulation of monocyte chemotactic protein-1 production], in Microglia, Cell Line (PMID 18500357)
- dimemorfan inhibits the reaction [Lipopolysaccharides results in increased positive regulation of neutrophil extravasation], in Lung (PMID 18500357)
- dimemorfan inhibits the reaction [Lipopolysaccharides results in increased positive regulation of neutrophil extravasation], in Liver (PMID 18500357)
- dimemorfan inhibits the reaction [Lipopolysaccharides results in increased positive regulation of NIK/NF-kappaB signaling], in Microglia, Cell Line (PMID 18500357)
- dimemorfan inhibits the reaction [Lipopolysaccharides results in increased positive regulation of tumor necrosis factor production], in Microglia, Cell Line (PMID 18500357)
- dimemorfan inhibits the reaction [Lipopolysaccharides results in increased regulation of reactive oxygen species metabolic process], in Microglia, Cell Line (PMID 18500357)
